Penicillin G biosynthesis in Streptantibioticus cattleyicolor (Streptomyces cattleya)

Class: Antibiotic biosynthesis

Sub-pathway: penicillin G from L-alpha-aminoadipate and L-cysteine and L-valine
Step 2 of 3: Isopenicillin N synthase, gene pcbC, UniProt Q53932, EC 1.21.3.1
  N-[(5S)-5-amino-5-carboxypentanoyl]-L-cysteinyl-D-valine + O2 = isopenicillin N + 2 H2O [RHEA:22428]
  Cofactors: Fe cation, L-ascorbate
